diras1b (ZFIN:ZDB-GENE-070912-620)
GO-CAM causal activity model. Organism: Danio rerio.

Annotated activities:
- diras1b acts causally upstream of or within trigeminal ganglion development [genetic interaction: PMID 26635085]
- diras1b acts causally upstream of or within neuron development [genetic interaction: PMID 26635085]